Compound: Galipine
KEGG compound C10683

[Properties]
- Formula: C20H21NO3
- Exact mass: 323.1521
- Mol weight: 323.3856

[Classification]
- Phytochemical compounds > Alkaloids > Alkaloids derived from tryptophan and anthranilic acid > Quinoline alkaloids

[Cross-references]
- CAS: 525-68-8
- PubChem: 12866
- ChEBI: 5266
- KNApSAcK: C00002164
- 3DMET: B04058
- NIKKAJI: J182.286A
